Regulon: LsrR regulon
Species: Photorhabdus luminescens subsp. laumondii TTO1
Database: RegPrecise 3
Biological process: Quorum sensing; Biofilm formation
Effector: 4,5-dihydroxypentan-2,3-dione
Regulator family: SorC
Regulator locus tag: plu3142
Regulog: LsrR - Enterobacteriales
Regulator type: Transcription factor
Regulation mode: repressor
Size: 8 genes in 2 operons
Method: comparative genomics reconstruction; positions are relative to the first gene's start codon

Regulated operons:
- lsrA-lsrC-lsrD-lsrB-lsrF-lsrG. Site: GAACAATTGTTTTTTAAATAGATAAATGTTC at -72 (score 6.8). Genes: lsrA (plu3143): Autoinducer 2 (AI-2) ABC transport system, fused AI2 transporter subunits and ATP-binding component; lsrC (plu3144): Autoinducer 2 (AI-2) ABC transport system, membrane channel protein LsrC; lsrD (plu3145): Autoinducer 2 (AI-2) ABC transport system, membrane channel protein LsrD; lsrB (plu3146): Autoinducer 2 (AI-2) ABC transport system, periplasmic AI-2 binding protein LsrB; lsrF (plu3147): Autoinducer 2 (AI-2) aldolase LsrF (EC 4.2.1.-); lsrG (plu3148): Autoinducer 2 (AI-2) modifying protein LsrG.
- lsrR-lsrK. Site: GAACATTTATCTATTTAAAAAACAATTGTTC at -184 (score 6.8). Genes: lsrR (plu3142): Quorum sensing transcriptional repgulator of LsrR, SorC family; lsrK (plu3141): Autoinducer 2 (AI-2) kinase LsrK (EC 2.7.1.-).
